# DS2, 16:0delta9 desaturase 2 (Arabidopsis thaliana)

Lipid-related gene in the LIPID MAPS Proteome Database (LMP010120). Gene ID 817694. UniProt Q9SID2.

Synonyms: 16:0delta9 desaturase 2; ADS2; DELTA 9 DESATURASE; DS2; T28P16.15; T28P16_15
Alternate names: 16:0delta9 desaturase 2
EC Number: 1.14.19.-
Summary: homologous to delta 9 acyl-lipid desaturases of cyanobacteria and acyl-CoA desaturases of yeast and mammals. expression up-regulated by cold temperature.
Cofactor: Name=Fe cation; Xref=ChEBI:CHEBI:24875; Evidence={ECO:0000250};
Function: Involved in delta-9 desaturation of fatty acids. {ECO:0000269 PubMed:15240892, ECO:0000269 PubMed:9559566}.
Induction: Up-regulated by cold. {ECO:0000269 PubMed:9559566}.
Pathway: Lipid metabolism; polyunsaturated fatty acid biosynthesis.
Similarity: Belongs to the fatty acid desaturase family. {ECO:0000305}.
Subcellular Location: Endoplasmic reticulum membrane {ECO:0000250}; Multi-pass membrane protein {ECO:0000250}.
Tissue Specificity: Strongly expressed in flowers, roots, leaves, seedpods, and inflorescence meristems. {ECO:0000269 PubMed:9559566}.
KEGG pathways: Biosynthesis of unsaturated fatty acids; Fatty acid metabolism
BioCyc pathways: glycolipid desaturation
GO function: oxidoreductase activity, acting on paired donors, with oxidation of a pair of donors resulting in the reduction of molecular oxygen to two molecules of water (IEA)
GO process: unsaturated fatty acid biosynthetic process (IEA); very long-chain fatty acid biosynthetic process (IMP)
GO component: endoplasmic reticulum (IDA); endoplasmic reticulum membrane (IDA); integral component of membrane (IEA)
Domains: Fatty acid desaturase, type 1; Fatty acid desaturase, type 1, core